Organism: Mus musculus
Source: CORUM 5.0

Subunits:
1. Cct2
2. Cct3
3. Cct4
4. Cct5
5. Cct6a
6. Cct7
7. Cct8
8. Tcp1

Complex: CCT complex (chaperonin containing TCP1 complex)